Reaction catalysed:
- Specificity close to that of papain. As compared to cathepsin B, cathepsin L exhibits higher activity toward protein substrates, but has little activity on Z-Arg-Arg-NHMec, and no peptidyl-dipeptidase activity

Swiss-Prot proteins (22 in 18 organisms):
- Aedes aegypti (Yellowfever mosquito) (Culex aegypti): A0A1S4F2V5
- Bos taurus (Bovine): CTSL (P25975)
- Brugia pahangi (Filarial nematode worm): O17473
- Caenorhabditis elegans: cpl-1 (O45734)
- Canis lupus familiaris (Dog) (Canis familiaris): CTSL (Q9GL24)
- Chlorocebus aethiops (Green monkey) (Cercopithecus aethiops): CTSL (Q9GKL8)
- Drosophila melanogaster (Fruit fly): CtsL1 (Q95029)
- Fasciola hepatica (Liver fluke): Q09093, P80342, P80532
- Felis catus (Cat) (Felis silvestris catus): CTSL (P25773)
- Gallus gallus (Chicken): CTSL (P09648)
- Homo sapiens (Human): CTSL (P07711)
- Mus musculus (Mouse): Ctsl (P06797)
- Ovis aries (Sheep): CTSL (Q10991)
- Paramecium tetraurelia: GSPATT00020990001 (Q94714), GSPATT00022898001 (A0E358), GSPATT00022199001 (Q94715)
- Rattus norvegicus (Rat): Ctsl (P07154)
- Sarcophaga peregrina (Flesh fly) (Boettcherisca peregrina): Q26636
- Schistosoma mansoni (Blood fluke): CL1 (Q26534)
- Sus scrofa (Pig): CTSL (Q28944)

This is EC 3.4.22.15, cathepsin L.
Class: Hydrolases (EC 3.-.-.-) > Acting on peptide bonds (peptidases) (EC 3.4.-.-) > Cysteine endopeptidases (EC 3.4.22.-)
Comments:
- A lysosomal enzyme that is readily inhibited by the diazomethane inhibitor Z-Phe-Phe-CHN2 or the epoxide inhibitor E-64.
- Belongs to peptidase family C1.
